MNXR151037: pheophorbide a oxygenase

Reaction: epoxypheophorbide a + 2 an oxidized ferredoxin [iron-sulfur] cluster + H2O = pheophorbide a + 2 a reduced ferredoxin [iron-sulfur] cluster + 2 H(+) + O2
Mass and charge balanced.
EC numbers: 1.14.15.17 (pheophorbide a oxygenase)

The same reaction in each source database:
- KEGG R11227: Pheophorbide a + 2 Reduced ferredoxin + 2 H+ + Oxygen <=> Epoxypheophorbide a + 2 Oxidized ferredoxin + H2O
